Compound: 12alpha-Hydroxy-3-oxocholan-24-oyl-CoA
KEGG compound C21907

[Properties]
Formula: C45H72N7O19P3S
Exact mass: 1139.3817
Mol weight: 1140.08

[Reactions]
12alpha-Hydroxy-3-oxocholan-24-oyl-CoA + NAD+ <=> 12alpha-Hydroxy-3-oxochol-4-en-24-oyl-CoA + NADH + H+ (R12107, EC 1.3.1.114)
